Caption: Synthetic pathway to (a) lutidine betaine (Lut-bet); (b) precursors (3 and 5) and corresponding betaines (3a and 5a); (c) carbazole precursor (4) and corresponding betaine (4a)
Paper: Planarisation or a twist? Using steric engineering to unlock the origin of mechanofluorochromic red-shifts†. Peter W. McDonald, et al. Chem Sci. 2025 Jul 21;16(34). PMC12322745, S1
Pathway figure: Synthetic pathway to (a) lutidine betaine (Lut-bet); (b) precursors (3 and 5) and corresponding betaines (3a and 5a); (c) carbazole precursor (4) and corresponding betaine (4a)
